A compound

## Properties
  Formula: C21H20Cl2O3
  Exact mass: 390.0790
  Mol weight: 391.28

## Reactions
  this compound + H2O <=> (3-Phenoxyphenyl)methanol + (1S,3R)-3-(2,2-Dichloroethenyl)-2,2-dimethylcyclopropanecarboxylate (R09724, EC 3.1.1.88)

The compound described above: trans-Permethrin
KEGG compound C19864

## Comment
  Relative configuration (including both enantiomers)

## Cross-references
  PubChem: 135626331
